Remodeling of Tumor Microenvironment by Nanozyme Combined cGAS–STING Signaling Pathway Agonist for Enhancing Cancer Immunotherapy
Remodeling of Tumor Microenvironment by Nanozyme Combined cGAS–STING Signaling Pathway Agonist for Enhancing Cancer Immunotherapy. Wenpei Dong, et al. Int J Mol Sci. 2023 Sep;24(18):13935. PMC10530945, F1

The scheme of antitumor immune responses induced by CoNCDs combined with 2′,3′-cGAMP.

Automatic matches of the figure's words to Homo sapiens gene names (unchecked): CGAS, IRF3, TNF
